Pathway figure: PI3K/AKT signaling pathway
Paper: Role of the PI3K/AKT and mTOR signaling pathways in acute myeloid leukemia. Sophie Park, et al. Haematologica. 2010 May;95(5):819-828. PMC2864389, F1
Text mining of the figure suggests these Homo sapiens genes: PI3, BAD, TSC2, MDM2, FOXO4

Caption: The PI3K/AKT signaling pathway. An activated tyrosine kinase receptor (RTK) recruits adaptators such as Gab2 or IRS family proteins, which bind to the regulatory p85 subunit of PI3K. The latter activates the catalytic p110alpha, beta and delta subunits of PI3K. Activated PI3K complex transforms PI(4,5)P2 into PI(3,4,5)P3. The latter recruits PDK1 and AKT to the plasma membrane where AKT is phosphorylated by PDK1 on Thr308. PDK2, which is mTORC2, phosphorylates AKT on Ser473. Fully activated AKT modulates several substrates important for cell survival, cell cycle and cell growth.
